kanamycin B dioxygenase
Rhea reaction RHEA:35831

Enzyme classification: EC 1.14.11.37, kanamycin B dioxygenase
Equation: kanamycin B + 2-oxoglutarate + O2 = 2'-dehydrokanamycin A + succinate + NH4(+) + CO2
Left side:
- kanamycin B [kanamycin B(5+)]: CHEBI:58549; formula C18H42N5O10, charge 5; SMILES [NH3+]C[C@H]1O[C@H](O[C@H]2[C@H](O)[C@@H](O[C@H]3O[C@H](CO)[C@@H](O)[C@H]([NH3+])[C@H]3O)[C@H]([NH3+])C[C@@H]2[NH3+])[C@H]([NH3+])[C@@H](O)[C@@H]1O
- 2-oxoglutarate [2-oxoglutarate(2−)]: CHEBI:16810; formula C5H4O5, charge -2; SMILES O=C([O-])CCC(=O)C(=O)[O-]
- O2 [dioxygen]: CHEBI:15379; formula O2, charge 0; SMILES O=O
Right side:
- 2'-dehydrokanamycin A [2'-oxokanamycin(4+)]: CHEBI:72757; formula C18H38N4O11, charge 4; SMILES [NH3+]C[C@H]1O[C@H](O[C@H]2[C@H](O)[C@@H](O[C@H]3O[C@H](CO)[C@@H](O)[C@H]([NH3+])[C@H]3O)[C@H]([NH3+])C[C@@H]2[NH3+])C(=O)[C@@H](O)[C@@H]1O
- succinate [succinate(2−)]: CHEBI:30031; formula C4H4O4, charge -2; SMILES O=C([O-])CCC(=O)[O-]
- NH4(+) [ammonium]: CHEBI:28938; formula H4N, charge 1; SMILES [NH4+]
- CO2 [carbon dioxide]: CHEBI:16526; formula CO2, charge 0; SMILES O=C=O
Reaction SMILES (left to right): [NH3+]C[C@H]1O[C@H](O[C@H]2[C@H](O)[C@@H](O[C@H]3O[C@H](CO)[C@@H](O)[C@H]([NH3+])[C@H]3O)[C@H]([NH3+])C[C@@H]2[NH3+])[C@H]([NH3+])[C@@H](O)[C@@H]1O.O=C([O-])CCC(=O)C(=O)[O-].O=O>>[NH3+]C[C@H]1O[C@H](O[C@H]2[C@H](O)[C@@H](O[C@H]3O[C@H](CO)[C@@H](O)[C@H]([NH3+])[C@H]3O)[C@H]([NH3+])C[C@@H]2[NH3+])C(=O)[C@@H](O)[C@@H]1O.O=C([O-])CCC(=O)[O-].[H][N+]([H])([H])[H].O=C=O
Status: approved, chemically balanced.
Cross-references: MetaCyc RXN-14401; KEGG R10312

Enzymes curated in Swiss-Prot (1 proteins, 1 organisms):
- Streptomyces kanamyceticus: kanJ, Kanamycin B dioxygenase (Q6L732; experimental; PMID:22374809)

Literature: PMID:22374809
